Scheme illustration for Au4.5-induced NLRP3 inflammasome activation
Cell-Penetrating Nanoparticles Activate the Inflammasome to Enhance Antibody Production by Targeting Microtubule-Associated Protein 1-Light Chain 3 for Degradation. Motao Zhu, et al. ACS Nano. ;14(3):3703-3717. PMC7457719, F6

Scheme illustration for Au4.5-induced NLRP3 inflammasome activation. Au4.5-nanoparticle-induced inflammasome activation requires dual functions: (1) generating robust ROS production as an inflammasome-stimulating signal and (2) releasing the autophagy-mediated inhibitory effect on inflammasome activity through targeting LC3 for degradation. By contrast, Au13 failed to activate the NLRP3 inflammasome, since the autophagy-mediated inhibition of the inflammasome pathway is still active. Large Au-NPs (>10 nm) are taken up through endocytosis and trigger NF-κB signaling for TNF-α and IL-6 production. ROS, reactive oxygen species.

Automatic matches of the figure's words to Homo sapiens gene names (unchecked): SAMD9L, ATG7, ATG5, NLRP3, IL1B
